Organism: Schizosaccharomyces pombe
Source: Gene Ontology annotations (PomBase)

Targets (3):
- cdc10 (SPBC336.12c), DNA-binding transcription factor, MBF transcription factor complex subunit Cdc10: target of protein serine/threonine kinase activity, direct assay, during or as part of negative regulation of transcription by RNA polymerase II, mitotic DNA damage checkpoint signaling, PMID 24006488
- wee1 (SPCC18B5.03), protein kinase Wee1: target of protein serine/threonine kinase activity, direct assay, during or as part of mitotic G2 DNA damage checkpoint signaling, PMID 9034337
- cdc25 (SPAC24H6.05), protein tyrosine phosphatase Cdc25: target of protein serine/threonine kinase activity, direct assay, PMID 9774107

Protein: chk1
Regulator gene: SPCC1259.13, protein kinase Chk1
